Pathway: heme O biosynthesis
Organism: Caulobacter vibrioides (strain ATCC 19089 / CIP 103742 / CB 15) (Caulobacter crescentus)

Class: Porphyrin-containing compound metabolism

Sub-pathway: heme O from protoheme
Step 1 of 1: Protoheme IX farnesyltransferase, gene ctaB (CC_3405), UniProt Q9A301, EC 2.5.1.141
  heme b + (2E,6E)-farnesyl diphosphate + H2O = Fe(II)-heme o + diphosphate [RHEA:28070]
  Location: Cell inner membrane; Multi-pass membrane protein
  Evidence for the pathway: by sequence model
